SPINK7 (serine peptidase inhibitor, Kazal type 7 (putative))
Signalling relations curated in SPIKE. Organism: Homo sapiens.

Interacts with: RABL6 (Y2H) [PMID 12646258, 17145710]; MT1G (Y2H) [PMID 17145710]; CES1 (Y2H) [PMID 12646258]; MRPS12 (Y2H) [PMID 17145710]; EPB42 (Y2H) [PMID 17145710]; MT1H (Y2H) [PMID 17145710]; MT1M (Y2H) [PMID 12646258]; MT2A (Y2H) [PMID 17145710]; MRPS34 (Y2H) [PMID 12646258]